# Dopamine receptors
Organism: Homo sapiens
Source: scConnect, family

Members (5):
- DRD1, DRD2, DRD3, DRD4, DRD5